CREM (cAMP responsive element modulator)
Homo sapiens, HTRIdb

Content: experimentally verified transcription factor binding to human genes, grouped by technique and paper

Chromatin Immunoprecipitation, PMID 12626549 (1):
IL2

Chromatin Immunoprecipitation, PMID 16237091 (1):
CD247
